Pathway figure: The IGFBP family suppresses tumor immune responses
Paper: IGFBP in tumor immunity: a novel target for cancer immunotherapy. Qingqiang Lei, et al. J Transl Med. 2026;24(NA). PMC13321898, F3
Automatic matches of the figure's words to Homo sapiens gene names (unchecked): STAT3, PHB2, MAPK1, MAPK3, MAPK11, MAPK12, MAPK13, MAPK14, MAPK8, MAPK9, MAPK10, TRA, TRB, TRD, TRG, CD274, PDCD1, RPL17, CD8A, CD8B, VEGFA, VEGFB, VEGFC, VEGFD, PGF

Caption: Mechanisms of the IGFBP family suppresses tumor immune responses. The IGFBP family mainly suppresses tumor immune responses through IGF-independent mechanisms. Among them, IGFBP-5 and IGFBP-6 have dual roles in promoting and inhibiting tumor immunity. IGFBP-2 can promote M2 macrophage polarization in the tumor microenvironment and activate signal transducer and activator of transcription 3 (STAT3) to enhance programmed death ligand 1 (PD-L1) expression in M2 macrophages, thereby inhibiting CD8+ T cell proliferation and activation. IGFBP-2 possesses a functional nuclear localization signal (NLS) sequence, which can promote VEGF and PD-L1 expression via nuclear translocation, exerting a pro-tumor effect. The combination therapy of icaritin and curcumin (ICA-CUR) can inhibit the tumor cell IGFBP2/PD-L1 pathway, thereby activating CD8+ T cells. IGFBP-5 can also induce PD-L1 expression in the tumor microenvironment, suppressing tumor immunity. The C-terminal domain of IGFBP-6 can bind to the prohibitin-2 (PHB2), increase PHB2 tyrosine phosphorylation, activate downstream MAPK signaling pathways, and promote tumor cell migration. Furthermore, in the tumor microenvironment, tumor cells can promote IGFBP-6 expression by producing lactate, which in turn induces M2 macrophage polarization and promotes tumor growth
